Pathway figure: Functions of Klotho
Paper: Molecular Basis of Klotho: From Gene to Function in Aging. Yuechi Xu, et al. Endocr Rev. 2015 Apr;36(2):174-193. PMC4399270, F4
Possible Homo sapiens genes, matched automatically to the figure's text: FOXO1, CYP27B1, FOXO4, ADA

Caption: a, Klotho inhibits the IGF signaling pathway. The downstream factors FOXO1, -3a, and -4 mediate the function of Klotho. b, Klotho suppresses the Wnt signaling pathway. c, Klotho regulates Trpv5 calcium channels. d, Klotho regulates PTH synthesis. e, The Klotho-FGF23 complex regulates Pi absorption, mineral metabolism, and vitamin D3 expression and activity.
